MetaCyc pathway: γ-hexachlorocyclohexane degradation

14 reactions in ModelSEED biochemistry, ordered through shared intermediates.

1. rxn03687 | gamma-hexachlorocyclohexane chloride-lyase | Benzene hexachloride <=> H+ + Cl- + gamma-Pentachlorocyclohexene | EC 4.5.1.-
2. rxn03688 | gamma-pentachlorocyclohexene chloride-lyase | gamma-Pentachlorocyclohexene <=> H+ + Cl- + 1,3,4,6-Tetrachloro-1,4-cyclohexadiene | EC 4.5.1.-
3. rxn03670 | 1,3,4,6-tetrachloro-1,4-cyclohexadiene chlorohydrolase | H2O + 1,3,4,6-Tetrachloro-1,4-cyclohexadiene <=> H+ + Cl- + 2,4,5-Trichloro-2,5-cyclohexadiene-1-ol | EC 3.8.1.5
4. rxn03671 | R05370 | H2O + 2,4,5-Trichloro-2,5-cyclohexadiene-1-ol <=> H+ + Cl- + 2,5-Dichloro-2,5-cyclohexadiene-1,4-diol | EC 3.8.1.5
5. rxn03779 | R05483 | H+ + Cl- + Trichlorobenzene A <=> 1,3,4,6-Tetrachloro-1,4-cyclohexadiene
6. rxn02141 | 3-oxoadipate:NAD+ oxidoreductase | NADH + H+ + Maleylacetate => NAD + 3-Oxoadipate | EC 1.3.1.32; dG'0 -15.5 +/- 0.4 kcal/mol (eQuilibrator)
7. rxn20159 | maleylacetate reductase | 3-Oxoadipate + NAD-P-OR-NOP <=> H+ + Maleylacetate + NADH-P-OR-NOP | EC 1.3.1.32
8. rxn02142 | 3-oxoadipate:NADP+ oxidoreductase | NADPH + H+ + Maleylacetate => NADP + 3-Oxoadipate | EC 1.3.1.32; dG'0 -15.5 +/- 0.4 kcal/mol (eQuilibrator)
9. rxn03780 | R05484 | 2,4,5-Trichloro-2,5-cyclohexadiene-1-ol <=> H+ + Cl- + 2,5-DCP
10. rxn40885 | unnamed reaction | H+ + Cl- + Chloroquinol => 2 GSH + 2,5-DCHQ
11. rxn20043 | LIND-RXN.c | 2 GSH + 2,5-DCHQ <=> H+ + Cl- + Oxidized glutathione + Chloroquinol
12. rxn20044 | LINE-RXN.c | O2 + Chloroquinol => H+ + 5-chlorocarbonyl-4-hydroxy-penta-2,4-dienate
13. rxn20842 | RXN-10077.c | H2O + 5-chlorocarbonyl-4-hydroxy-penta-2,4-dienate => 2 H+ + Cl- + Maleylacetate
14. rxn20042 | LINC-RXN.c | NAD + 2,5-Dichloro-2,5-cyclohexadiene-1,4-diol => NADH + H+ + 2,5-DCHQ | EC 1.1.-.-

Classes: Chlorinated Compound Degradation; Degradation/Utilization/Assimilation